SMN1 (SGD:S000001245)
Organism: Saccharomyces cerevisiae S288C
Type: Gene Ontology causal activity model

Other statements:
- SMN1 (located in cytosol) [PMID 11935221]
- SMN1 (located in fungal-type vacuole) [PMID 14562095]